Arfrp1 (MGI:MGI:1923938)
GO-CAM causal activity model. Organism: Mus musculus.

Annotated activities:
- Arfrp1 has GTPase activity [PMID 11839814]
- Arfrp1 acts causally upstream of or within gastrulation [PMID 11839814]
Other statements:
- Arfrp1 (located in membrane) [PMID 11839814]